3,4-Dichloroaniline (cpd01801) in ModelSEED biochemistry

formula C6H5Cl2N, charge 0, mass 161.0; SMILES Nc1ccc(Cl)c(Cl)c1; InChIKey SDYWXFYBZPNOFX-UHFFFAOYSA-N

Synonyms: 1-amino-3,4-dichlorobenzene; 3,4-DCA; 3,4-Dichloranilin; 3,4-dichloraniline; 3,4-dichlorobenzenamine; 4,5-dichloroaniline; m,p-dichloroaniline

KEGG C02791; MetaCyc 34-DICHLOROANILINE; ChEBI 16767

Formed in:
- H2O + Linuron => CO2 + 3,4-Dichloroaniline + N,O-dimethylhydroxylamine (rxn42147)
- H2O + H+ + Diuron => CO2 + (CH3)2NH + 3,4-Dichloroaniline (rxn60061)
Consumed in:
- Malonyl-CoA + 3,4-Dichloroaniline <=> CoA + N-(3,4-Dichlorophenyl)-malonamate (rxn02843, EC 2.3.1.114)
- NADPH + O2 + 2 H+ + 3,4-Dichloroaniline => NADP + NH3 + 3,4-dichlorocatechol (rxn45508)
- NADH + O2 + 2 H+ + 3,4-Dichloroaniline => NAD + NH3 + 3,4-dichlorocatechol (rxn60595)